Creatinine (cpd00585) in ModelSEED biochemistry

formula C4H7N3O, charge 0, mass 113.0; SMILES Cn1cc(O)nc1N; InChIKey BTXYOFGSUFEOLA-UHFFFAOYSA-N

Synonyms: 1-Methylglycocyamidine; 1-Methylhydantoin-2-imide; 1-methyl-2-amino-imidazol-4-one; 1-methylglycocyamidine; 2-Amino-1-methylimidazolin-4-one; 2-amino-1,5-dihydro-1-methyl-4H-Imidazol-4-one; 2-imino-1-methyl-4-imidazolidinone; 2-imino-1-methylimidazolidin-4-one

KEGG C00791; MetaCyc CREATININE; ChEBI 16737; BiGG crtn

Formed in:
- Phosphocreatine => Phosphate + Creatinine (rxn05129)
- H2O + creatinine phosphate => Phosphate + Creatinine (rxn60342)
Consumed in:
- H2O + Creatinine <=> Creatine (rxn01374, EC 3.5.2.10)
- H2O + H+ + Creatinine => NH3 + N-Methylhydantoin (rxn02090, EC 3.5.4.1, 3.5.4.21)
- H2O + 2 H+ + Creatinine => Acetate + Methylguanidine (rxn24276)
- H2O + Creatinine + Donor-H2 <=> Acetate + Methylguanidine + Acceptor (rxn47347)